RHEA:47344: 7-oxocholesterol + 2 reduced [adrenodoxin] + O2 + 2 H(+) = (25R)-3beta,26-dihydroxycholest-5-en-7-one + 2 oxidized [adrenodoxin] + H2O

Participants:
- 7-oxocholesterol [7-ketocholesterol]: CHEBI:64294; formula C27H44O2, charge 0; SMILES CC(C)CCC[C@@H](C)[C@H]1CC[C@H]2[C@@H]3C(=O)C=C4C[C@@H](O)CC[C@]4(C)[C@H]3CC[C@]12C
- O2 [dioxygen]: CHEBI:15379; formula O2, charge 0; SMILES O=O
- 2 x reduced [adrenodoxin]: GENERIC:9998; reactive part [2Fe-2S](1+) (CHEBI:33738)
- 2 x H(+) [hydron]: CHEBI:15378; formula H, charge 1; SMILES [H+]
- (25R)-3beta,26-dihydroxycholest-5-en-7-one [(25R)-3β,26-dihydroxycholest-5-en-7-one]: CHEBI:87653; formula C27H44O3, charge 0; SMILES C[C@@H](CO)CCC[C@@H](C)[C@H]1CC[C@H]2[C@@H]3C(=O)C=C4C[C@@H](O)CC[C@]4(C)[C@H]3CC[C@]12C
- H2O [water]: CHEBI:15377; formula H2O, charge 0; SMILES O
- 2 x oxidized [adrenodoxin]: GENERIC:9999; reactive part [2Fe-2S](2+) (CHEBI:33737)
Reaction SMILES (left to right): [H][C@]12CC[C@@]3(C)[C@@]([H])(CC[C@]3([H])[C@H](C)CCCC(C)C)[C@]1([H])C(=O)/C=C1/C[C@@H](O)CC[C@@]12C.S1[Fe]S[Fe+]1.S1[Fe]S[Fe+]1.O=O.[H+].[H+]>>[H][C@]12CC[C@@]3(C)[C@@]([H])(CC[C@]3([H])[C@H](C)CCC[C@@H](C)CO)[C@]1([H])C(=O)/C=C1/C[C@@H](O)CC[C@@]12C.S1[Fe+]S[Fe+]1.S1[Fe+]S[Fe+]1.[H]O[H]
Status: approved, chemically balanced.

Enzymes curated in Swiss-Prot (4 proteins, 4 organisms):
- Homo sapiens (Human): CYP27A1, Sterol 26-hydroxylase, mitochondrial (Q02318; physiological direction left-to-right; experimental; PMID:21411718)
- Mus musculus (Mouse): Cyp27a1, Sterol 26-hydroxylase, mitochondrial (Q9DBG1; physiological direction left-to-right; curator inference; PMID:30340023)
- Oryctolagus cuniculus (Rabbit): CYP27A1, Sterol 26-hydroxylase, mitochondrial (P17177; physiological direction left-to-right; by similarity)
- Rattus norvegicus (Rat): Cyp27a1, Sterol 26-hydroxylase, mitochondrial (P17178; physiological direction left-to-right; by similarity)

Literature: PMID:21411718
